Pathway figure: A working model for the CblSTR signal transduction pathway
Paper: Genetic Characterization of a Multicomponent Signal Transduction System Controlling the Expression of Cable Pili in Burkholderia cenocepacia. Mladen Tomich, et al. J Bacteriol. 2004 Jun;186(12):3826-3836. PMC419935, F8
Automatic matches of the figure's words to Homo sapiens gene names (unchecked): CP, CBLB, CBLC

Caption: A working model for the CblSTR signal transduction pathway. (i) Upon receiving a signal from the environment via their periplasmic domains, the CblS and/or CblT hybrid sensor kinases undergo autophosphorylation at the histidine H322 or H344 residues, respectively, catalyzed by hydrolysis of ATP by the transmitter domain. It is also possible that CblS and CblT form homodimers and/or heterodimers, which may lead to cross-phosphorylation. (ii) Phosphotransfer reactions (indicated by arrows and circled P) are carried out between the transmitter, receiver, and HPt domains of CblS and CblT. The transfers of phosphoryl groups may occur intramolecularly and/or intermolecularly. (iii) The aspartate D60 in the receiver domain of the CblR response regulator is phosphorylated through interactions with the CblT HPt domain, leading to activation of CblR and transcription of the cblBACDS operon, possibly by directly binding the cblB promoter. Abbreviations: HPt, histidine phosphotransfer domain; HTH, helix-turn-helix domain; PBPb, bacterial periplasmic substrate-binding protein domain; Cp, cytoplasm; CM, cytoplasmic membrane; Pp, periplasm; OM, outer membrane.
